WAS (Homo sapiens): relations recorded in PhosphoSitePlus

WAS has its phosphorylation controlled by ABL1 [PMID 10068673, 12235133, 12769846, 15592455, 16472662, 16493040 and 28 more]; CSNK2A1 [PMID 12769847, 18088087, 19690332, 24667141, 24719451]; LCK [PMID 10068673, 12235133, 12769846, 15592455, 16472662, 16493040 and 28 more]; LYN [PMID 10068673, 12235133, 12769846, 15592455, 16472662, 16493040 and 28 more]; TNK2 [PMID 10068673, 12235133, 12769846, 15592455, 16472662, 16493040 and 28 more].